Rapeseed Oil
Sus scrofa, Comparative Toxicogenomics Database, MeSH D000074262

Rapeseed Oil results in decreased expression of mRNA:
- CYP11A1, CYP17A1, FSHB, HSD17B1, LHB, SCP2, STAR (PMID 31678484)
